Relations of Homo sapiens SP140L in Comparative Toxicogenomics Database, through Pathway Commons
Gene-to-gene relations here were derived automatically, often by joining two papers through a shared chemical. They need not mean that one gene acts on the other.

SP140L has its expression controlled by NOG [PMID 27188386].
SP140L is affected by (-)-demecolcine [PMID 23649840]; CH-223191 [PMID 28655636]; N(alpha)-methyl-L-tryptophan [PMID 31054353]; Vincristine [PMID 23649840]; all-trans-retinoic acid [PMID 33167477]; belinostat [PMID 26272509, 27188386]; bis(2-ethylhexyl) phthalate [PMID 31163220]; bisphenol A [PMID 27156127]; calcitriol [PMID 16002434, 21592394]; cyclosporin A [PMID 25562108]; dorsomorphin [PMID 27188386]; entinostat [PMID 26272509, 27188386]; ethyl methanesulfonate [PMID 23649840]; formaldehyde [PMID 23649840]; geraniol [PMID 27683099]; methyl methanesulfonate [PMID 23649840]; nickel atom [PMID 24768652, 25583101]; panobinostat [PMID 26272509, 27188386]; paracetamol [PMID 21420995, 26690555]; potassium dichromate [PMID 23718831]; silicon dioxide [PMID 25895662]; testosterone [PMID 21592394]; trichostatin A [PMID 24935251, 26272509, 27188386]; triclosan [PMID 30510588]; valproic acid [PMID 24383497, 24935251, 25979313, 26272509, 27188386].
SP140L is affected by vorinostat [PMID 27188386].
SP140L is in a complex with ESR1.